Fatty Acids in an organism that the file does not name
Subsystem of OptFlux repository model iBif452, a genome-scale metabolic model of an organism that the file does not name. It holds 62 reactions and 3 genes.

reaction | equation | compartment | EC | gene rule | PMID
ACCOAC: acetyl-CoA carboxylase | ATP_C10H16N5O13P3 + Acetyl-CoA_C23H38N7O17P3S + Bicarbonate_CH2O3 => ADP_C10H15N5O10P2 + H+ + Phosphate_H3O4P + Malonyl-CoA_C24H33N7O19P3S | cytosol | 6.4.1.2 | BIFADO_00488 | -
KAS15: beta-ketoacyl-ACP synthase (2) | H+ + Acetyl-CoA_C23H38N7O17P3S + Malonyl-[acyl-carrier protein]_C14H22N2O10PRS => CO2_CO2 + Coenzyme A_C21H36N7O16P3S + Acetoacetyl-ACP_C15H25N2O9PRS | cytosol | 2.3.1.180 | BIFADO_00490 | -
ACOATA: Acetyl-CoA ACP transacylase | Acetyl-CoA_C23H38N7O17P3S + acyl carrier protein_C11H21N2O7PRS <=> Coenzyme A_C21H36N7O16P3S + Acetyl-ACP_C13H23N2O8PRS | cytosol | 2.3.1.-, 2.3.1.179, 2.3.1.180 | BIFADO_00490 | -
3OAR40: 3-oxoacyl-[acyl-carrier-protein] reductase (n-C4:0) | H+ + NADPH_C21H30N7O17P3 + Acetoacetyl-ACP_C15H25N2O9PRS <=> NADP+_C21H28N7O17P3 + (3R)-3-Hydroxyacyl-[acyl-carrier protein]_C15H27N2O9PRS | cytosol | 1.1.1.100 | BIFADO_00098 and BIFADO_00490 | -
3OAR60: 3-oxoacyl-[acyl-carrier-protein] reductase (n-C6:0) | H+ + NADPH_C21H30N7O17P3 + 3-Oxohexanoyl-[acyl-carrier protein]_C17H29N2O9PRS <=> NADP+_C21H28N7O17P3 + (R)-3-Hydroxyhexanoyl-[acyl-carrier protein]_C17H31N2O9PRS | cytosol | 1.1.1.100, 2.3.1.-, 2.3.1.85 | BIFADO_00098 and BIFADO_00490 | -
3OAR80: 3-oxoacyl-[acyl-carrier-protein] reductase (n-C8:0) | H+ + NADPH_C21H30N7O17P3 + 3-Oxooctanoyl-[acyl-carrier protein]_C19H33N2O9PRS <=> NADP+_C21H28N7O17P3 + (R)-3-Hydroxyoctanoyl-[acyl-carrier protein]_C19H35N2O9PRS | cytosol | 1.1.1.100, 2.3.1.-, 2.3.1.85 | BIFADO_00098 and BIFADO_00490 | -
3OAR100: 3-oxoacyl-[acyl-carrier-protein] reductase (n-C10:0) | H+ + NADPH_C21H30N7O17P3 + 3-Oxodecanoyl-[acyl-carrier protein]_C21H37N2O9PRS <=> NADP+_C21H28N7O17P3 + (R)-3-Hydroxydecanoyl-[acyl-carrier protein]_C21H39N2O9PRS | cytosol | 1.1.1.100, 2.3.1.-, 2.3.1.85 | BIFADO_00098 and BIFADO_00490 | -
3OAR120: 3-oxoacyl-[acyl-carrier-protein] reductase (n-C12:0) | H+ + NADPH_C21H30N7O17P3 + 3-Oxododecanoyl-[acyl-carrier protein]_C23H41N2O9PRS <=> NADP+_C21H28N7O17P3 + (R)-3-Hydroxydodecanoyl-[acyl-carrier protein]_C23H43N2O9PRS | cytosol | 1.1.1.100, 2.3.1.-, 2.3.1.85 | BIFADO_00098 and BIFADO_00490 | -
3OAR140: 3-oxoacyl-[acyl-carrier-protein] reductase (n-C14:0) | H+ + NADPH_C21H30N7O17P3 + 3-Oxotetradecanoyl-[acyl-carrier protein]_C25H45N2O9PRS <=> NADP+_C21H28N7O17P3 + (R)-3-Hydroxytetradecanoyl-[acyl-carrier protein]_C25H47N2O9PRS | cytosol | 1.1.1.100, 2.3.1.-, 2.3.1.85 | BIFADO_00098 and BIFADO_00490 | -
3OAR160: 3-oxoacyl-[acyl-carrier-protein] reductase (n-C16:0) | H+ + NADPH_C21H30N7O17P3 + 3-Oxohexadecanoyl-[acyl-carrier protein]_C27H49N2O9PRS <=> NADP+_C21H28N7O17P3 + R-3-hydroxypalmitoyl-[acyl-carrier protein]_C27H51N2O9PRS | cytosol | 1.1.1.100, 2.3.1.-, 2.3.1.85 | BIFADO_00098 and BIFADO_00490 | -
3OAR180: 3-oxoacyl-[acyl-carrier-protein] reductase (n-C18:0) | H+ + NADPH_C21H30N7O17P3 + 3-Oxooctadecanoyl-[acyl-carrier protein]_C29H53N2O9PRS <=> NADP+_C21H28N7O17P3 + (R)-3-Hydroxyoctadecanoyl-[acyl-carrier protein]_C29H55N2O9PRS | cytosol | 1.1.1.100 | BIFADO_00098 and BIFADO_00490 | -
3HAD180: 3-hydroxyacyl-[acyl-carrier-protein] dehydratase (n-C18:0) | (R)-3-Hydroxyoctadecanoyl-[acyl-carrier protein]_C29H55N2O9PRS => H2O_H2O + trans-octadec-2-enoyl-[acyl-carrier protein]_C29H53N2O8PRS | cytosol | 2.3.1.-, 4.2.1.-, 4.2.1.61 | BIFADO_00490 | -
EAR180y: enoyl-[acyl-carrier-protein] reductase (NADPH) (n-C18:0) | H+ + NADPH_C21H30N7O17P3 + trans-octadec-2-enoyl-[acyl-carrier protein]_C29H53N2O8PRS => NADP+_C21H28N7O17P3 + Octadecanoyl-ACP (n-C18:0ACP)_C29H55N2O8PRS | cytosol | 1.3.1.10 | BIFADO_00490 | -
EAR180x: enoyl-[acyl-carrier-protein] reductase (NADH) (n-C18:0) | H+ + NADH_C21H29N7O14P2 + trans-octadec-2-enoyl-[acyl-carrier protein]_C29H53N2O8PRS => NAD+_C21H27N7O14P2 + Octadecanoyl-ACP (n-C18:0ACP)_C29H55N2O8PRS | cytosol | 1.3.1.9 | BIFADO_00490 | -
3HAD160: 3-hydroxyacyl-[acyl-carrier-protein] dehydratase (n-C16:0) | R-3-hydroxypalmitoyl-[acyl-carrier protein]_C27H51N2O9PRS => H2O_H2O + trans-Hexadec-2-enoyl-[acyl-carrier protein]_C27H49N2O8PRS | cytosol | 2.3.1.-, 2.3.1.85, 2.3.1.86 | BIFADO_00490 | -
EAR160y: enoyl-[acyl-carrier-protein] reductase (NADPH) (n-C16:0) | H+ + NADPH_C21H30N7O17P3 + trans-Hexadec-2-enoyl-[acyl-carrier protein]_C27H49N2O8PRS => NADP+_C21H28N7O17P3 + Palmitoyl-ACP (n-C16:0ACP)_C27H51N2O8PRS | cytosol | 1.3.1.10 | BIFADO_00490 | -
3OAS180: 3-oxoacyl-[acyl-carrier-protein] synthase (n-C18:0) | H+ + Malonyl-[acyl-carrier protein]_C14H22N2O10PRS + Palmitoyl-ACP (n-C16:0ACP)_C27H51N2O8PRS => CO2_CO2 + acyl carrier protein_C11H21N2O7PRS + 3-Oxooctadecanoyl-[acyl-carrier protein]_C29H53N2O9PRS | cytosol | 2.3.1.41 | BIFADO_00490 | -
EAR160x: enoyl-[acyl-carrier-protein] reductase (NADH) (n-C16:0) | H+ + NADH_C21H29N7O14P2 + trans-Hexadec-2-enoyl-[acyl-carrier protein]_C27H49N2O8PRS => NAD+_C21H27N7O14P2 + Palmitoyl-ACP (n-C16:0ACP)_C27H51N2O8PRS | cytosol | 1.3.1.9 | BIFADO_00490 | -
3HAD140: 3-hydroxyacyl-[acyl-carrier-protein] dehydratase (n-C14:0) | (R)-3-Hydroxytetradecanoyl-[acyl-carrier protein]_C25H47N2O9PRS => H2O_H2O + trans-Tetradec-2-enoyl-[acyl-carrier protein]_C25H45N2O8PRS | cytosol | 2.3.1.-, 2.3.1.85, 2.3.1.86 | BIFADO_00490 | -
EAR140y: enoyl-[acyl-carrier-protein] reductase (NADPH) (n-C14:0) | H+ + NADPH_C21H30N7O17P3 + trans-Tetradec-2-enoyl-[acyl-carrier protein]_C25H45N2O8PRS => NADP+_C21H28N7O17P3 + Myristoyl-ACP (n-C14:0ACP)_C25H47N2O8PRS | cytosol | 2.3.1.86 | BIFADO_00490 | -
3OAS160: 3-oxoacyl-[acyl-carrier-protein] synthase (n-C16:0) | H+ + Malonyl-[acyl-carrier protein]_C14H22N2O10PRS + Myristoyl-ACP (n-C14:0ACP)_C25H47N2O8PRS => CO2_CO2 + acyl carrier protein_C11H21N2O7PRS + 3-Oxohexadecanoyl-[acyl-carrier protein]_C27H49N2O9PRS | cytosol | 2.3.1.86 | BIFADO_00490 | -
EAR140x: enoyl-[acyl-carrier-protein] reductase (NADH) (n-C14:0) | H+ + NADH_C21H29N7O14P2 + trans-Tetradec-2-enoyl-[acyl-carrier protein]_C25H45N2O8PRS => NAD+_C21H27N7O14P2 + Myristoyl-ACP (n-C14:0ACP)_C25H47N2O8PRS | cytosol | 2.3.1.- | BIFADO_00490 | -
3HAD120: 3-hydroxyacyl-[acyl-carrier-protein] dehydratase (n-C12:0) | (R)-3-Hydroxydodecanoyl-[acyl-carrier protein]_C23H43N2O9PRS => H2O_H2O + trans-Dodec-2-enoyl-[acyl-carrier protein]_C23H41N2O8PRS | cytosol | 2.3.1.-, 2.3.1.85, 2.3.1.86 | BIFADO_00490 | -
EAR120y: enoyl-[acyl-carrier-protein] reductase (NADPH) (n-C12:0) | H+ + NADPH_C21H30N7O17P3 + trans-Dodec-2-enoyl-[acyl-carrier protein]_C23H41N2O8PRS => NADP+_C21H28N7O17P3 + Dodecanoyl-ACP (n-C12:0ACP)_C23H43N2O8PRS | cytosol | 2.3.1.86 | BIFADO_00490 | -
3OAS140: 3-oxoacyl-[acyl-carrier-protein] synthase (n-C14:0) | H+ + Malonyl-[acyl-carrier protein]_C14H22N2O10PRS + Dodecanoyl-ACP (n-C12:0ACP)_C23H43N2O8PRS => CO2_CO2 + acyl carrier protein_C11H21N2O7PRS + 3-Oxotetradecanoyl-[acyl-carrier protein]_C25H45N2O9PRS | cytosol | 2.3.1.86 | BIFADO_00490 | -
EAR120x: enoyl-[acyl-carrier-protein] reductase (NADH) (n-C12:0) | H+ + NADH_C21H29N7O14P2 + trans-Dodec-2-enoyl-[acyl-carrier protein]_C23H41N2O8PRS => NAD+_C21H27N7O14P2 + Dodecanoyl-ACP (n-C12:0ACP)_C23H43N2O8PRS | cytosol | 2.3.1.- | BIFADO_00490 | -
3HAD100: 3-hydroxyacyl-[acyl-carrier-protein] dehydratase (n-C10:0) | (R)-3-Hydroxydecanoyl-[acyl-carrier protein]_C21H39N2O9PRS => H2O_H2O + trans-Dec-2-enoyl-[acyl-carrier protein]_C21H37N2O8PRS | cytosol | 2.3.1.-, 2.3.1.85, 2.3.1.86 | BIFADO_00490 | -
EAR100y: enoyl-[acyl-carrier-protein] reductase (NADPH) (n-C10:0) | H+ + NADPH_C21H30N7O17P3 + trans-Dec-2-enoyl-[acyl-carrier protein]_C21H37N2O8PRS => NADP+_C21H28N7O17P3 + Decanoyl-ACP (n-C10:0ACP)_C21H39N2O8PRS | cytosol | 2.3.1.86 | BIFADO_00490 | -
3OAS120: 3-oxoacyl-[acyl-carrier-protein] synthase (n-C12:0) | H+ + Malonyl-[acyl-carrier protein]_C14H22N2O10PRS + Decanoyl-ACP (n-C10:0ACP)_C21H39N2O8PRS => CO2_CO2 + acyl carrier protein_C11H21N2O7PRS + 3-Oxododecanoyl-[acyl-carrier protein]_C23H41N2O9PRS | cytosol | 2.3.1.86 | BIFADO_00490 | -
EAR100x: enoyl-[acyl-carrier-protein] reductase (NADH) (n-C10:0) | H+ + NADH_C21H29N7O14P2 + trans-Dec-2-enoyl-[acyl-carrier protein]_C21H37N2O8PRS => NAD+_C21H27N7O14P2 + Decanoyl-ACP (n-C10:0ACP)_C21H39N2O8PRS | cytosol | 2.3.1.- | BIFADO_00490 | -
3HAD80: 3-hydroxyacyl-[acyl-carrier-protein] dehydratase (n-C8:0) | (R)-3-Hydroxyoctanoyl-[acyl-carrier protein]_C19H35N2O9PRS => H2O_H2O + trans-Oct-2-enoyl-[acyl-carrier protein]_C19H33N2O8PRS | cytosol | 2.3.1.-, 2.3.1.85, 2.3.1.86 | BIFADO_00490 | -
EAR80y: enoyl-[acyl-carrier-protein] reductase (NADPH) (n-C8:0) | H+ + NADPH_C21H30N7O17P3 + trans-Oct-2-enoyl-[acyl-carrier protein]_C19H33N2O8PRS => NADP+_C21H28N7O17P3 + Octanoyl-ACP (n-C8:0ACP)_C19H35N2O8PRS | cytosol | 2.3.1.86 | BIFADO_00490 | -
3OAS100: 3-oxoacyl-[acyl-carrier-protein] synthase (n-C10:0) | H+ + Malonyl-[acyl-carrier protein]_C14H22N2O10PRS + Octanoyl-ACP (n-C8:0ACP)_C19H35N2O8PRS => CO2_CO2 + acyl carrier protein_C11H21N2O7PRS + 3-Oxodecanoyl-[acyl-carrier protein]_C21H37N2O9PRS | cytosol | 2.3.1.86 | BIFADO_00490 | -
EAR80x: enoyl-[acyl-carrier-protein] reductase (NADH) (n-C8:0) | H+ + NADH_C21H29N7O14P2 + trans-Oct-2-enoyl-[acyl-carrier protein]_C19H33N2O8PRS => NAD+_C21H27N7O14P2 + Octanoyl-ACP (n-C8:0ACP)_C19H35N2O8PRS | cytosol | 2.3.1.- | BIFADO_00490 | -
3HAD60: 3-hydroxyacyl-[acyl-carrier-protein] dehydratase (n-C6:0) | (R)-3-Hydroxyhexanoyl-[acyl-carrier protein]_C17H31N2O9PRS => H2O_H2O + trans-Hex-2-enoyl-[acyl-carrier protein]_C17H29N2O8PRS | cytosol | 2.3.1.-, 2.3.1.85, 2.3.1.86 | BIFADO_00490 | -
EAR60y: enoyl-[acyl-carrier-protein] reductase (NADPH) (n-C6:0) | H+ + NADPH_C21H30N7O17P3 + trans-Hex-2-enoyl-[acyl-carrier protein]_C17H29N2O8PRS => NADP+_C21H28N7O17P3 + Hexanoyl-ACP (n-C6:0ACP)_C17H31N2O8PRS | cytosol | 2.3.1.86 | BIFADO_00490 | -
3OAS80: 3-oxoacyl-[acyl-carrier-protein] synthase (n-C8:0) | H+ + Malonyl-[acyl-carrier protein]_C14H22N2O10PRS + Hexanoyl-ACP (n-C6:0ACP)_C17H31N2O8PRS => CO2_CO2 + acyl carrier protein_C11H21N2O7PRS + 3-Oxooctanoyl-[acyl-carrier protein]_C19H33N2O9PRS | cytosol | 2.3.1.86 | BIFADO_00490 | -
EAR60x: enoyl-[acyl-carrier-protein] reductase (NADH) (n-C6:0) | H+ + NADH_C21H29N7O14P2 + trans-Hex-2-enoyl-[acyl-carrier protein]_C17H29N2O8PRS => NAD+_C21H27N7O14P2 + Hexanoyl-ACP (n-C6:0ACP)_C17H31N2O8PRS | cytosol | 2.3.1.- | BIFADO_00490 | -
3HAD40: 3-hydroxyacyl-[acyl-carrier-protein] dehydratase (n-C4:0) | (3R)-3-Hydroxyacyl-[acyl-carrier protein]_C15H27N2O9PRS => H2O_H2O + But-2-enoyl-[acyl-carrier protein]_C15H25N2O8PRS | cytosol | 4.2.1.58 | BIFADO_00490 | -
EAR40y: enoyl-[acyl-carrier-protein] reductase (NADPH) (n-C4:0) | H+ + NADPH_C21H30N7O17P3 + But-2-enoyl-[acyl-carrier protein]_C15H25N2O8PRS => NADP+_C21H28N7O17P3 + Butyryl-ACP (n-C4:0ACP)_C15H27N2O8PRS | cytosol | 2.3.1.86 | BIFADO_00490 | -
3OAS60: 3-oxoacyl-[acyl-carrier-protein] synthase (n-C6:0) | H+ + Malonyl-[acyl-carrier protein]_C14H22N2O10PRS + Butyryl-ACP (n-C4:0ACP)_C15H27N2O8PRS => CO2_CO2 + acyl carrier protein_C11H21N2O7PRS + 3-Oxohexanoyl-[acyl-carrier protein]_C17H29N2O9PRS | cytosol | 2.3.1.86 | BIFADO_00490 | -
EAR40x: enoyl-[acyl-carrier-protein] reductase (NADH) (n-C4:0) | H+ + NADH_C21H29N7O14P2 + But-2-enoyl-[acyl-carrier protein]_C15H25N2O8PRS => NAD+_C21H27N7O14P2 + Butyryl-ACP (n-C4:0ACP)_C15H27N2O8PRS | cytosol | 2.3.1.- | BIFADO_00490 | -
3OAS121: 3-oxoacyl-[acyl-carrier-protein] synthase (n-C12:1) | H+ + Malonyl-[acyl-carrier protein]_C14H22N2O10PRS + cis-dec-3-enoyl-[acyl-carrier protein] (n-C10:1)_C21H37N2O8PRS => CO2_CO2 + acyl carrier protein_C11H21N2O7PRS + 3-oxo-cis-dodec-5-enoyl-[acyl-carrier protein]_C23H39N2O9PRS | cytosol | 2.3.1.41 | BIFADO_00490 | -
3OAR121: 3-oxoacyl-[acyl-carrier-protein] reductase (n-C12:1) | H+ + NADPH_C21H30N7O17P3 + 3-oxo-cis-dodec-5-enoyl-[acyl-carrier protein]_C23H39N2O9PRS => NADP+_C21H28N7O17P3 + (R)-3-hydroxy-cis-dodec-5-enoyl-[acyl-carrier protein]_C23H41N2O9PRS | cytosol | 1.1.1.100 | BIFADO_00098 and BIFADO_00490 | -
3HAD121: 3-hydroxyacyl-[acyl-carrier-protein] dehydratase (n-C12:1) | (R)-3-hydroxy-cis-dodec-5-enoyl-[acyl-carrier protein]_C23H41N2O9PRS => H2O_H2O + trans-3-cis-5-dodecenoyl-[acyl-carrier protein]_C23H39N2O8PRS | cytosol | 4.2.1.61 | BIFADO_00490 | -
EAR121y: enoyl-[acyl-carrier-protein] reductase (NADPH) (n-C12:1) | H+ + NADPH_C21H30N7O17P3 + trans-3-cis-5-dodecenoyl-[acyl-carrier protein]_C23H39N2O8PRS => NADP+_C21H28N7O17P3 + cis-dodec-5-enoyl-[acyl-carrier protein] (n-C12:1)_C23H41N2O8PRS | cytosol | 1.3.1.10 | BIFADO_00490 | -
3OAS141: 3-oxoacyl-[acyl-carrier-protein] synthase (n-C14:1) | H+ + Malonyl-[acyl-carrier protein]_C14H22N2O10PRS + cis-dodec-5-enoyl-[acyl-carrier protein] (n-C12:1)_C23H41N2O8PRS => CO2_CO2 + acyl carrier protein_C11H21N2O7PRS + 3-oxo-cis-myristol-7-eoyl-[acyl-carrier protein]_C25H43N2O9PRS | cytosol | 2.3.1.41 | BIFADO_00490 | -
3OAR141: 3-oxoacyl-[acyl-carrier-protein] reductase (n-C14:1) | H+ + NADPH_C21H30N7O17P3 + 3-oxo-cis-myristol-7-eoyl-[acyl-carrier protein]_C25H43N2O9PRS => NADP+_C21H28N7O17P3 + (R)-3-hydroxy-cis-myristol-7-eoyl-[acyl-carrier protein]_C25H45N2O9PRS | cytosol | 1.1.1.100 | BIFADO_00098 and BIFADO_00490 | -
3HAD141: 3-hydroxyacyl-[acyl-carrier-protein] dehydratase (n-C14:1) | (R)-3-hydroxy-cis-myristol-7-eoyl-[acyl-carrier protein]_C25H45N2O9PRS => H2O_H2O + trans-3-cis-7-myristoleoyl-[acyl-carrier protein]_C25H43N2O8PRS | cytosol | 4.2.1.61 | BIFADO_00490 | -
EAR141y: enoyl-[acyl-carrier-protein] reductase (NADPH) (n-C14:1) | H+ + NADPH_C21H30N7O17P3 + trans-3-cis-7-myristoleoyl-[acyl-carrier protein]_C25H43N2O8PRS => NADP+_C21H28N7O17P3 + cis-tetradec-7-enoyl-[acyl-carrier protein] (n-C14:1)_C25H45N2O8PRS | cytosol | 1.3.1.10 | BIFADO_00490 | -
3OAS161: 3-oxoacyl-[acyl-carrier-protein] synthase (n-C16:1) | H+ + Malonyl-[acyl-carrier protein]_C14H22N2O10PRS + cis-tetradec-7-enoyl-[acyl-carrier protein] (n-C14:1)_C25H45N2O8PRS => CO2_CO2 + acyl carrier protein_C11H21N2O7PRS + 3-oxo-cis-palm-9-eoyl-[acyl-carrier protein]_C27H47N2O9PRS | cytosol | 2.3.1.41 | BIFADO_00490 | -
3OAR161: 3-oxoacyl-[acyl-carrier-protein] reductase (n-C16:1) | H+ + NADPH_C21H30N7O17P3 + 3-oxo-cis-palm-9-eoyl-[acyl-carrier protein]_C27H47N2O9PRS => NADP+_C21H28N7O17P3 + (R)-3-hydroxy-cis-palm-9-eoyl-[acyl-carrier protein]_C27H49N2O9PRS | cytosol | 1.1.1.100 | BIFADO_00098 and BIFADO_00490 | -
3HAD161: 3-hydroxyacyl-[acyl-carrier-protein] dehydratase (n-C16:1) | (R)-3-hydroxy-cis-palm-9-eoyl-[acyl-carrier protein]_C27H49N2O9PRS => H2O_H2O + trans-3-cis-9-palmitoleoyl-[acyl-carrier protein]_C27H47N2O8PRS | cytosol | 4.2.1.61 | BIFADO_00490 | -
EAR161y: enoyl-[acyl-carrier-protein] reductase (NADPH) (n-C16:1) | H+ + NADPH_C21H30N7O17P3 + trans-3-cis-9-palmitoleoyl-[acyl-carrier protein]_C27H47N2O8PRS => NADP+_C21H28N7O17P3 + cis-hexadec-9-enoyl-[acyl-carrier protein] (n-C16:1)_C27H49N2O8PRS | cytosol | 1.3.1.10 | BIFADO_00490 | -
3OAS181: 3-oxoacyl-[acyl-carrier-protein] synthase (n-C18:1) | H+ + Malonyl-[acyl-carrier protein]_C14H22N2O10PRS + cis-hexadec-9-enoyl-[acyl-carrier protein] (n-C16:1)_C27H49N2O8PRS => CO2_CO2 + acyl carrier protein_C11H21N2O7PRS + 3-oxo-cis-vacc-11-enoyl-[acyl-carrier protein]_C29H51N2O9PRS | cytosol | 2.3.1.179 | BIFADO_00490 | -
3OAR181: 3-oxoacyl-[acyl-carrier-protein] reductase (n-C18:1) | H+ + NADPH_C21H30N7O17P3 + 3-oxo-cis-vacc-11-enoyl-[acyl-carrier protein]_C29H51N2O9PRS => NADP+_C21H28N7O17P3 + (R)-3-hydroxy-cis-vacc-11-enoyl-[acyl-carrier protein]_C29H53N2O9PRS | cytosol | 1.1.1.100 | BIFADO_00098 and BIFADO_00490 | -
3HAD181: 3-hydroxyacyl-[acyl-carrier-protein] dehydratase (n-C18:1) | (R)-3-hydroxy-cis-vacc-11-enoyl-[acyl-carrier protein]_C29H53N2O9PRS => H2O_H2O + trans-3-cis-11-vacceoyl-[acyl-carrier protein]_C29H51N2O8PRS | cytosol | 4.2.1.61 | BIFADO_00490 | -
EAR181y: enoyl-[acyl-carrier-protein] reductase (NADPH) (n-C18:1) | H+ + NADPH_C21H30N7O17P3 + trans-3-cis-11-vacceoyl-[acyl-carrier protein]_C29H51N2O8PRS => NADP+_C21H28N7O17P3 + cis-octadec-11-enoyl-[acyl-carrier protein] (n-C18:1)_C29H53N2O8PRS | cytosol | 1.3.1.10 | BIFADO_00490 | -
EAR181x: enoyl-[acyl-carrier-protein] reductase (NADH) (n-C18:1) | H+ + NADH_C21H29N7O14P2 + trans-3-cis-11-vacceoyl-[acyl-carrier protein]_C29H51N2O8PRS => NAD+_C21H27N7O14P2 + cis-octadec-11-enoyl-[acyl-carrier protein] (n-C18:1)_C29H53N2O8PRS | cytosol | 1.3.1.9 | BIFADO_00490 | -
EAR161x: enoyl-[acyl-carrier-protein] reductase (NADH) (n-C16:1) | H+ + NADH_C21H29N7O14P2 + trans-3-cis-9-palmitoleoyl-[acyl-carrier protein]_C27H47N2O8PRS => NAD+_C21H27N7O14P2 + cis-hexadec-9-enoyl-[acyl-carrier protein] (n-C16:1)_C27H49N2O8PRS | cytosol | 1.3.1.9 | BIFADO_00490 | -
EAR141x: enoyl-[acyl-carrier-protein] reductase (NADH) (n-C14:1) | H+ + NADH_C21H29N7O14P2 + trans-3-cis-7-myristoleoyl-[acyl-carrier protein]_C25H43N2O8PRS => NAD+_C21H27N7O14P2 + cis-tetradec-7-enoyl-[acyl-carrier protein] (n-C14:1)_C25H45N2O8PRS | cytosol | 1.3.1.9 | BIFADO_00490 | -
EAR121x: enoyl-[acyl-carrier-protein] reductase (NADH) (n-C12:1) | H+ + NADH_C21H29N7O14P2 + trans-3-cis-5-dodecenoyl-[acyl-carrier protein]_C23H39N2O8PRS => NAD+_C21H27N7O14P2 + cis-dodec-5-enoyl-[acyl-carrier protein] (n-C12:1)_C23H41N2O8PRS | cytosol | 1.3.1.9 | BIFADO_00490 | -

Genes: BIFADO_00490, BIFADO_00488, BIFADO_00098